thiopurine S-methyltransferase
Rhea reaction RHEA:12609

Enzyme classification: EC 2.1.1.67, thiopurine S-methyltransferase
Equation: mercaptopurine + S-adenosyl-L-methionine = 6-methylthiopurine + S-adenosyl-L-homocysteine + H(+)
Left side:
- mercaptopurine: CHEBI:50667; formula C5H4N4S, charge 0; SMILES S=c1[nH]cnc2nc[nH]c12
- S-adenosyl-L-methionine [S-adenosyl-L-methionine zwitterion]: CHEBI:59789; formula C15H23N6O5S, charge 1; SMILES C[S+](CC[C@H]([NH3+])C(=O)[O-])C[C@H]1O[C@@H](n2cnc3c(N)ncnc32)[C@H](O)[C@@H]1O
Right side:
- 6-methylthiopurine: CHEBI:28279; formula C6H6N4S, charge 0; SMILES CSc1ncnc2[nH]cnc12
- S-adenosyl-L-homocysteine [S-adenosyl-L-homocysteine zwitterion]: CHEBI:57856; formula C14H20N6O5S, charge 0; SMILES Nc1ncnc2c1ncn2[C@@H]1O[C@H](CSCC[C@H]([NH3+])C(=O)[O-])[C@@H](O)[C@H]1O
- H(+) [hydron]: CHEBI:15378; formula H, charge 1; SMILES [H+]
Reaction SMILES (left to right): S=C1NC=NC2=C1N/C=N\2.C[S+](CC[C@H]([NH3+])C(=O)[O-])C[C@H]1O[C@@H](N2C=NC3=C2N=CN=C3N)[C@H](O)[C@@H]1O>>CSC1=C2N=CNC2=NC=N1.NC1=NC=NC2=C1N=CN2[C@@H]1O[C@H](CSCC[C@H]([NH3+])C(=O)[O-])[C@@H](O)[C@H]1O.[H+]
Status: approved, chemically balanced.
Cross-references: KEGG R08236

Enzymes curated in Swiss-Prot (4 proteins, 4 organisms):
- Homo sapiens (Human): TPMT, Thiopurine S-methyltransferase (P51580; experimental; PMID:18484748, PMID:657528)
- Mus musculus (Mouse): Tpmt, Thiopurine S-methyltransferase (O55060; experimental; PMID:18484748)
- Mus spretus (Western Mediterranean mouse) (Mus musculus spretus): Tpmt, Thiopurine S-methyltransferase (Q9QX22; by similarity)
- Rattus norvegicus (Rat): Tpmt, Thiopurine S-methyltransferase (Q9Z0T0; by similarity)

Literature: PMID:18484748, PMID:657528
